Diagram of CD4 T cell differentiation and immunomodulation by the AhR signaling pathway
The Role of AhR in Autoimmune Regulation and Its Potential as a Therapeutic Target against CD4 T Cell Mediated Inflammatory Disorder. Conghui Zhu, et al. Int J Mol Sci. 2014 Jun;15(6):10116-10135. PMC4100143, Figure 1

Diagram of CD4 T cell differentiation and immunomodulation by the AhR signaling pathway. (A) Summary of the major sets of CD4 T cells, including critical differentiation factors for fate determination, characteristic transcription factors, their unique products and some of their functions; (B) AhR signaling pathway involved in the differentiation of CD4 helper T cell subsets. Immune homeostasis in mammals is precisely controlled by internal humoral factors and neuro-regulation. When disturbed by environmental and physiological factors or by pathogens, homeostasis will be destroyed, and the resulting immune imbalance promotes inflammatory autoimmune diseases. The AhR signaling pathway can promote Treg cell differentiation, decrease effector T cells, especially the Th17 cell subset, directly or indirectly and in a ligand-specific manner.

Automatic matches of the figure's words to Homo sapiens gene names (unchecked): TNF, STAT1, IL2, APCS, FOXP3, IL10, IL4, IL6, IL13, CD4, GATA3, IL21, AHR
